Gallic acid inhibits the release of ADAMTS4 in nucleus pulposus cells by inhibiting p65 phosphorylation and acetylation of the NFKB signaling pathway
Gallic acid inhibits the release of ADAMTS4 in nucleus pulposus cells by inhibiting p65 phosphorylation and acetylation of the NF-κB signaling pathway. Yao Huang, et al. Oncotarget. 2017 Jul 18;8(29):47665-47674. PMC5564596, F7

. Effect of GA on TNF-α induced NF-κB signaling pathway.

Text mining of the figure suggests these Homo sapiens genes: TNF, HDAC1, SIRT2, HDAC3, SIRT5, SIRT4, HDAC6, HDAC5, SIRT1, HDAC8, HDAC11, HDAC10, HDAC9, ADAMTS4, SIRT6, HDAC4, SIRT3, ACE, HDAC7, SIRT7, HDAC2
